DOK6 (docking protein 6)
Signalling relations curated in SPIKE. Organism: Homo sapiens.

- Interacts with: EGFR [PMID 16273093]; ERBB2 [PMID 16273093]